Copalyl diphosphate (cpd19111) in ModelSEED biochemistry

formula C20H34O7P2, charge -2, mass 450.0; SMILES C=C1CC[C@H]2C(C)(C)CCC[C@]2(C)[C@H]1CC/C(C)=C/COP(=O)([O-])OP(=O)([O-])O; InChIKey JCAIWDXKLCEQEO-ATPOGHATSA-L

Synonyms: (+)-Copalyl diphosphate; (+)-copalyl diphosphate; 1alpha,4aalpha,8abeta-labda-8(20),13-dien-15-yl diphosphate; 3-methyl-5-[(1S,4aS,8aS)-5,5,8a-trimethyl-2-methylidenedecahydronaphthalen-1-yl]pent-2-en-1-yl diphosphate; Labdadienyl diphosphate; labdadienyl diphosphate

KEGG C11901; MetaCyc CPD-4750; ChEBI 58635

Formed in:
- Geranylgeranyl diphosphate => Copalyl diphosphate (rxn15607, EC 5.5.1.12)
- Ginkgolide A => Copalyl diphosphate (rxn39899)
Consumed in:
- Copalyl diphosphate => PPi + Isopimara-7,15-diene (rxn15976, EC 4.2.3.44)
- H2O + Copalyl diphosphate <=> PPi + Phyllocladan-16alpha-ol (rxn16530, EC 4.2.3.45)
- Copalyl diphosphate => PPi + (+)-isopimara-8,15-diene (rxn23196, EC 4.2.3.-)
- Copalyl diphosphate => PPi + sclarene (rxn23287, EC 4.2.3.-)
- H2O + Copalyl diphosphate => PPi + (+)-copalol (rxn23289, EC 3.1.7.-, 4.2.3.-)
- H2O + Copalyl diphosphate => PPi + manool (rxn23290, EC 4.2.3.-)
- H2O + Copalyl diphosphate => PPi + 13-epi-manool (rxn23291, EC 4.2.3.-)
- Copalyl diphosphate => PPi + miltiradiene (rxn23599, EC 4.2.3.-, 4.2.3.131)
- Copalyl diphosphate => PPi + Pimaradiene (rxn39681, EC 4.2.3.147)
- Copalyl diphosphate => PPi + Abietadiene (rxn39682, EC 4.2.3.18)
- Copalyl diphosphate => PPi + Levopimaradiene (rxn39683, EC 4.2.3.32)
- Copalyl diphosphate => PPi + Neoabietadiene (rxn39684, EC 4.2.3.132)
- Copalyl diphosphate => PPi + Palustradiene (rxn39685)
- H2O + Copalyl diphosphate => PPi + nezukol (rxn45892, EC 4.2.3.183)
- Copalyl diphosphate => PPi + (12E)-labda-8(17),12,14-triene (rxn46392, EC 4.2.3.193)
- H2O + Copalyl diphosphate <=> PPi + phyllocladan-16alpha-ol (rxn49772)